Text mining of the figure suggests these Homo sapiens genes: G6PD, TNF, TLR4

Caption: Exacerbation between G6PD dysfunction and neuroinflammation mediated chronic neurodegeneration. The present study elucidated a pathophysiological role of microglial G6PD in PD neurodegeneration. LPS-induced aberrant upregulation of G6PD promoted cellular oxidative stress and NF-кB activation through increasing NADPH availability to NADPH oxidase. Pharmacological inhibition of G6PD activity or biological knockdown of G6PD attenuated oxidative stress, ameliorated inflammatory response of microglia, and prevented DA neurons from LPS-induced chronic degeneration. G6P, glucose-6-phosphate; G6PD, glucose-6-phosphate dehydrogenase; PPP, pentose phosphate pathway; NADPH, nicotinamideadenine-dinucleotide phosphate; NADP+, oxidized form of NADPH; R5P, ribose-5-phosphate; LPS: Lipopolysaccharide; 6-AN, 6-aminonicotinamide; DHEA, dehydroepiandrosterone; O2−, superoxide; H2O2, hydrogen peroxide; ROS, reactive oxygen species
Paper: The pentose phosphate pathway regulates chronic neuroinflammation and dopaminergic neurodegeneration. Dezhen Tu, et al. J Neuroinflammation. 2019;16:255. PMC6896486, Fig. 7
Pathway figure: Exacerbation between G6PD dysfunction and neuroinflammation mediated chronic neurodegeneration
